Organism: Mus musculus
Source: miRTarBase
Content: experimentally tested microRNA to target interactions; genes are those of the organism named

Weak evidence from HITS-CLIP聽, PMID 24038734 (1):
- Ing5 (inhibitor of growth family, member 5)

microRNA: hsa-miR-1273g-3p
